A biosynthetic gene cluster
Organism: Mycoavidus sp. SF9855 (NCBI taxon 2968475)
Biosynthetic class: NRPS, Type I
Locus: CP102085, positions 1737978-1776613. Evidence linking the locus to the compound: Correlation of genomic and metabolomic data [doi:10.1039/d2sc04167g]
Annotation: completeness complete, quality high, entry pending.

Genes, in cluster order
- NQD60_06900 (UUM21174.1): amino acid adenylation domain-containing protein. predicted role: biosynthetic; domain order Condensation_Starter - AMP-binding - PCP - TD
- NQD60_06905: IS5/IS1182 family transposase
- NQD60_06910 (UUM21175.1): pentapeptide repeat-containing protein. predicted role: other
- NQD60_06915 (UUM22377.1): non-ribosomal peptide synthase/polyketide synthase. predicted role: biosynthetic; domain order Condensation_Starter - AMP-binding - PCP - Condensation_Dual - AMP-binding - PCP - Condensation_LCL - AMP-binding - PCP - Condensation_Dual - AMP-binding - PCP - Condensation_Dual - AMP-binding - PCP - Condensation_LCL - AMP-binding - PCP - Epimerization - TIGR01720 - Condensation_DCL - AMP-binding - PCP - Thioesterase
- NQD60_06920 (UUM21176.1): hypothetical protein
- NQD60_06925 (UUM21177.1): YdiU family protein
- NQD60_06930 (UUM21178.1): hypothetical protein
- NQD60_06935 (UUM21179.1): hypothetical protein
- NQD60_06940: 2-hydroxycarboxylate transporter family protein
- NQD60_06950 (UUM21180.1): TIGR00645 family protein

References: doi:10.1039/d2sc04167g

This cluster makes symbiosin (MIBiG BGC0003025).

Compounds
- symbiosin: C49H70N8O12, 962.5113 Da; class Depsipeptide; SMILES CCCCCCCCCCC[C@@H](O)CC(=O)N[C@H](CCC(N)=O)C(=O)N[C@@H]1C(=O)NCCC(=O)N[C@H](CC2=CNC3=CC=CC=C23)C(=O)N[C@@H](CO)C(=O)N[C@H](CC2=CC=C(O)C=C2)C(=O)O[C@@H]1C; bioactivity: antibacterial at 6.49 micromolar; structure evidence: NMR [doi:10.1039/d2sc04167g]; database ids npatlas:NPA036315